A compound

Properties
* Formula: C18H34O2
* Exact mass: 282.2559
* Mol weight: 282.46

Classification
* Compounds with biological roles > Lipids > Fatty acids > Unsaturated fatty acids
* Lipids > FA  Fatty acyls > FA01 Fatty Acids and Conjugates > FA0103 Unsaturated fatty acids > Monounsaturated fatty acids

The compound described above: (9E)-Octadecenoic acid
KEGG compound C01712
Also called: 9-Octadecenoic acid, (E)-; (E)-Oleic acid; D9-trans-Octadecenoic acid; 9-trans-Octadecenoic acid; trans-D9-Octadecenoic acid; trans-9-Octadecenoic acid; trans-Elaidic acid; trans-Oleic acid; Elaidic acid; Acide elaidique; Elaidinsaure

Cross-references
* CAS: 112-79-8
* PubChem: 4850
* ChEBI: 27997
* LIPIDMAPS: LMFA01030073
* PDB-CCD: ELA[PDBj]
* J-GLOBAL: J10.103F
